MNXR184502: reaction in the MetaNetX namespace

Reaction: 6alpha-hydroxytyphasterol + Flavin + H2O = Reduced flavin + 6-deoxotyphasterol + O2
Not balanced or not checked.
Compounds:
- 6alpha-hydroxytyphasterol (MNXM147865; chebi:188495), C28H50O4, charge 0, SMILES CC(C)[C@H](C)[C@@H](O)[C@H](O)[C@@H](C)[C@H]1CC[C@H]2[C@@H]3C[C@H](O)[C@H]4C[C@H](O)CC[C@]4(C)[C@H]3CC[C@]12C
- Flavin (MNXM729101; seedM:cpd11630), C12H9N4O2*, charge 0, SMILES [*]N1C2=CC(C)=C(C)C=C2N=C2C(=O)NC(=O)N=C21
- H2O (WATER; mnx:WATER), H2O, charge 0, SMILES [H]O[H]
- Reduced flavin (MNXM728242; seedM:cpd21035), C12H11N4O2*, charge 0, SMILES [*]N1C2=CC(C)=C(C)C=C2NC2C(=O)NC(=O)N=C21
- 6-deoxotyphasterol (MNXM732428; chebi:20717), C28H50O3, charge 0, SMILES CC(C)[C@H](C)[C@@H](O)[C@H](O)[C@@H](C)[C@H]1CC[C@H]2[C@@H]3CC[C@H]4C[C@H](O)CC[C@]4(C)[C@H]3CC[C@]12C
- O2 (MNXM735438; chebi:15379), O2, charge 0, SMILES O=O

The same reaction in each source database:
- ModelSEED rxn42240: O2 + 6-Deoxotyphasterol + Reduced flavin = H2O + H+ + Flavin + 6-hydroxytyphasterol
